Pathway: propanoate degradation
Organism: Staphylococcus aureus (strain COL)

Class: Organic acid metabolism

Member: Aconitate hydratase A, gene acnA (SACOL1385), UniProt Q5HG69, EC 4.2.1.3, 4.2.1.99
  citrate = D-threo-isocitrate [RHEA:10336]
  (2S,3R)-3-hydroxybutane-1,2,3-tricarboxylate = 2-methyl-cis-aconitate + H2O [RHEA:17941]
  Cofactors: [4Fe-4S] cluster
  Function: Involved in the catabolism of short chain fatty acids (SCFA) via the tricarboxylic acid (TCA)(acetyl degradation route) and probably the 2-methylcitrate cycle I (propionate degradation route). Catalyzes the reversible isomerization of citrate to isocitrate via cis-aconitate. Could catalyze the hydration of 2-methyl-cis-aconitate to yield (2R,3S)-2-methylisocitrate. The apo form of AcnA functions as a RNA-binding regulatory protein.
  Evidence for the pathway: by similarity
